Cyclooxygenase 1 (COX1) inhibition leading to renal failure and mortality
Adverse outcome pathway 177, AOP-Wiki. Short name: Cox1 inhibition renal failure

Events in order:
1. Molecular initiating event: Inhibition, Cyclooxygenase 1 activity [molecular level]
2. Key event: Decreased, Prostaglandin F2alpha concentration, plasma [tissue level]
3. Key event: Occurrence, renal ischemia [tissue level]
4. Key event: Occurrence, renal proximal tubular necrosis [tissue level]
5. Key event: Increased, blood potassium concentration [tissue level]
6. Key event: Increased, blood uric acid concentration [tissue level]
7. Key event: Occurrence, cardiac arrhythmia [organ level]
8. Key event: Increase, Oxidative Stress [molecular level]
9. Key event: Occurrence, tophi (urate) deposition [tissue level]
10. Adverse outcome: Decrease, Population growth rate [population level]
11. Adverse outcome: Increased Mortality [population level]

Causal links:
- Inhibition, Cyclooxygenase 1 activity -> Decreased, Prostaglandin F2alpha concentration, plasma (adjacent)
- Decreased, Prostaglandin F2alpha concentration, plasma -> Occurrence, renal ischemia (adjacent)
- Occurrence, renal ischemia -> Increase, Oxidative Stress (adjacent)
- Occurrence, renal proximal tubular necrosis -> Increased, blood potassium concentration (adjacent, evidence high)
- Occurrence, renal proximal tubular necrosis -> Increased, blood uric acid concentration (adjacent, evidence high)
- Increased, blood potassium concentration -> Occurrence, cardiac arrhythmia (adjacent)
- Increased, blood uric acid concentration -> Occurrence, tophi (urate) deposition (adjacent, evidence high)
- Increased, blood uric acid concentration -> Increase, Oxidative Stress (adjacent)
- Occurrence, cardiac arrhythmia -> Increased Mortality (adjacent)
- Increase, Oxidative Stress -> Occurrence, renal proximal tubular necrosis (adjacent)
- Occurrence, tophi (urate) deposition -> Occurrence, renal proximal tubular necrosis (adjacent)

Prototypical stressors: flunixin meglumine (CAS 42461-84-7); Ketoprofen (CAS 22071-15-4); Diclofenac sodium (CAS 15307-79-6); Clofibrate (CAS 637-07-0); Indomethacin (CAS 53-86-1); Ibuprofen (CAS 15687-27-1); Meloxicam (CAS 71125-38-7); Celecoxib (CAS 169590-42-5); nimesulide (CAS 51803-78-2); Phenylbutazone (CAS 50-33-9); Carprofen (CAS 53716-49-7)

Taxa (evidence): Gyps coprotheres (high), Gyps rueppelli (moderate), Gyps fulvus (high), Gyps himalayensis (moderate), Gyps bengalensis (high), Gyps africanus (high), Gyps indicus (high), Gallus gallus (high), Aegypius monachus (moderate)
Life stages: Adult (high)
Sex: Male (high), Female (high)

Regulatory relevance (Increased Mortality):
Increased mortality is one of the most common regulatory assessment endpoints, along with reduced growth and reduced reproduction.

Regulatory relevance (Decrease, Population growth rate):
Maintenance of sustainable fish and wildlife populations (i.e., adequate to ensure long-term delivery of valued ecosystem services) is a widely accepted regulatory goal upon which risk assessments and risk management decisions are based.